Pathway figure: IFNG signaling pathway in retinal pigment epithelium
Paper: IFNγ regulates retinal pigment epithelial fluid transport. Rong Li, et al. Am J Physiol Cell Physiol. 2009 Dec;297(6):C1452-C1465. PMC2793058, F10
Text mining of the figure suggests these Homo sapiens genes: CFTR, JAK1, STAT1

Caption: Schematic diagram of IFNγ signaling pathway in retinal pigment epithelium. Major plasma membrane transporters and channels mediate fluid absorption across the RPE (Ref. ) after activation of the canonical JAK-STAT pathway. GAS, γ-interferon activation site.
